An enzyme class
Reactions measured:
- O2 + 1,2,3-Trihydroxybenzene <-> (Z)-5-Oxohex-2-enedioate

EC 1.13.11.35, pyrogallol 1,2-oxygenase (SABIO-RK enzyme)
Other names: 1,2,3-trihydroxybenzene:oxygen 1,2-oxidoreductase (decyclizing); pyrogallol 1,2-dioxygenase
Class: Oxidoreductases > Acting on single donors with incorporation of molecular oxygen > With incorporation of two atoms of oxygen